One subsystem of iECOK1_1307, a genome-scale metabolic model of Escherichia coli IHE3034: 4 reactions and 1 gene.

reaction | equation | compartment | EC | gene rule | PMID
E. coli biomass objective function (iJO1366) - WT - with 53.95 GAM estimate | 0.000223 10-Formyltetrahydrofolate [cytosol] + 0.000223 2-Demethylmenaquinol 8 [cytosol] + 2.5e-05 [2Fe-2S] iron-sulfur cluster [cytosol] + 0.000248 [4Fe-4S] iron-sulfur cluster [cytosol] + 0.000223 5-Methyltetrahydrofolate [cytosol] + 0.000279 Acetyl-CoA [cytosol] + 0.000223 Adenosylcobalamin [cytosol] + 0.499149 L-Alanine [cytosol] + 0.000223 S-Adenosyl-L-methionine [cytosol] + 0.28742 L-Arginine [cytosol] + 0.234232 L-Asparagine [cytosol] + 0.234232 L-Aspartate [cytosol] + 54.12 ATP [cytosol] + 0.000116 Bis-molybdopterin guanine dinucleotide [cytosol] + 2e-06 Biotin [cytosol] + 0.004952 Calcium [cytosol] + 0.000223 Chorismate [cytosol] + 0.004952 Chloride [cytosol] + 0.002944 Cardiolipin (tetrahexadecanoyl, n-C16:0) [periplasm] + 0.00229 Cardiolipin (tetrahexadec-9-enoyl, n-C16:1) [periplasm] + 0.00118 Cardiolipin (tetraoctadec-11-enoyl, n-C18:1) [periplasm] + 0.000168 CoA [cytosol] + 2.4e-05 Co2+ [cytosol] + 0.008151 Core oligosaccharide lipid A [extracellular space] + 0.129799 CTP [cytosol] + 0.000674 Copper [cytosol] + 0.088988 L-Cysteine [cytosol] + 0.024805 DATP [cytosol] + 0.025612 DCTP [cytosol] + 0.025612 DGTP [cytosol] + 0.024805 DTTP [cytosol] + 0.000223 Enterochelin [cytosol] + 0.000223 FAD [cytosol] + 0.006388 Fe2+ [cytosol] + 0.007428 Iron (Fe3+) [cytosol] + 0.255712 L-Glutamine [cytosol] + 0.255712 L-Glutamate [cytosol] + 0.595297 Glycine [cytosol] + 0.154187 Glycogen [cytosol] + 0.000223 Reduced glutathione [cytosol] + 0.209121 GTP [cytosol] + 48.7529 H2O [cytosol] + 0.000223 Heme O [cytosol] + 0.092056 L-Histidine [cytosol] + 0.282306 L-Isoleucine [cytosol] + 0.18569 Potassium [cytosol] + 0.437778 L-Leucine [cytosol] + 3e-06 Lipoate (protein bound) [cytosol] + 0.333448 L-Lysine [cytosol] + 3.1e-05 Malonyl CoA [cytosol] + 0.149336 L-Methionine [cytosol] + 0.008253 Magnesium [cytosol] + 0.000223 5,10-Methylenetetrahydrofolate [cytosol] + 0.000658 Manganese [cytosol] + 7e-06 Molybdate [cytosol] + 7e-06 Molybdopterin cytosine dinucleotide [cytosol] + 7e-06 Molybdopterin guanine dinucleotide [cytosol] + 0.000223 Menaquinol 8 [cytosol] + 0.001345 Two linked disacharide tripeptide murein units (uncrosslinked, middle of chain) [periplasm] + 0.000605 Two disacharide linked murein units, tripeptide crosslinked tetrapeptide (A2pm->D-ala) (middle of chain) [periplasm] + 0.005381 Two linked disacharide tetrapeptide murein units (uncrosslinked, middle of chain) [periplasm] + 0.005448 Two disacharide linked murein units, tetrapeptide corsslinked tetrapeptide (A2pm->D-ala) (middle of chain) [periplasm] + 0.000673 Three disacharide linked murein units (tetrapeptide crosslinked tetrapeptide (A2pm->D-ala) & tetrapeptide corsslinked tetrapeptide (A2pm->D-ala)) (middle of chain) [periplasm] + 0.001787 NAD+ [cytosol] + 4.5e-05 NADH [cytosol] + 0.000112 NADP+ [cytosol] + 0.000335 NADPH [cytosol] + 0.012379 Ammonium [cytosol] + 0.000307 Nickel [cytosol] + 0.012366 Phosphatidylethanolamine (dihexadecanoyl, n-C16:0) [cytosol] + 0.031798 Phosphatidylethanolamine (dihexadecanoyl, n-C16:0) [periplasm] + 0.009618 Phosphatidylethanolamine (dihexadec-9enoyl, n-C16:1) [cytosol] + 0.024732 Phosphatidylethanolamine (dihexadec-9enoyl, n-C16:1) [periplasm] + 0.004957 Phosphatidylethanolamine (dioctadec-11-enoyl, n-C18:1) [cytosol] + 0.012747 Phosphatidylethanolamine (dioctadec-11-enoyl, n-C18:1) [periplasm] + 0.005707 Phosphatidylglycerol (dihexadecanoyl, n-C16:0) [cytosol] + 0.004892 Phosphatidylglycerol (dihexadecanoyl, n-C16:0) [periplasm] + 0.004439 Phosphatidylglycerol (dihexadec-9-enoyl, n-C16:1) [cytosol] + 0.003805 Phosphatidylglycerol (dihexadec-9-enoyl, n-C16:1) [periplasm] + 0.002288 Phosphatidylglycerol (dioctadec-11-enoyl, n-C18:1) [cytosol] + 0.001961 Phosphatidylglycerol (dioctadec-11-enoyl, n-C18:1) [periplasm] + 0.180021 L-Phenylalanine [cytosol] + 0.000223 Protoheme [cytosol] + 0.214798 L-Proline [cytosol] + 0.03327 Putrescine [cytosol] + 0.000223 Pyridoxal 5'-phosphate [cytosol] + 0.000223 Ubiquinol-8 [cytosol] + 0.000223 Riboflavin [cytosol] + 0.209684 L-Serine [cytosol] + 0.000223 Siroheme [cytosol] + 0.004126 Sulfate [cytosol] + 0.006744 Spermidine [cytosol] + 9.8e-05 Succinyl-CoA [cytosol] + 0.000223 5,6,7,8-Tetrahydrofolate [cytosol] + 0.000223 Thiamine diphosphate [cytosol] + 0.246506 L-Threonine [cytosol] + 0.055234 L-Tryptophan [cytosol] + 0.133993 L-Tyrosine [cytosol] + 5.5e-05 Undecaprenyl diphosphate [cytosol] + 0.140101 UTP [cytosol] + 0.411184 L-Valine [cytosol] + 0.000324 Zinc [cytosol] → 53.95 ADP [cytosol] + 53.95 H+ [cytosol] + 53.9459 Phosphate [cytosol] + 0.749831 Diphosphate [cytosol] | several | - | - | -
E. coli biomass objective function (iJO1366) - core - with 53.95 GAM estimate | 0.000223 10-Formyltetrahydrofolate [cytosol] + 2.6e-05 [2Fe-2S] iron-sulfur cluster [cytosol] + 0.000223 2-Octaprenyl-6-hydroxyphenol [cytosol] + 0.00026 [4Fe-4S] iron-sulfur cluster [cytosol] + 0.513689 L-Alanine [cytosol] + 0.000223 S-Adenosyl-L-methionine [cytosol] + 0.295792 L-Arginine [cytosol] + 0.241055 L-Asparagine [cytosol] + 0.241055 L-Aspartate [cytosol] + 54.1248 ATP [cytosol] + 0.000122 Bis-molybdopterin guanine dinucleotide [cytosol] + 2e-06 Biotin [cytosol] + 0.005205 Calcium [cytosol] + 0.005205 Chloride [cytosol] + 0.000576 CoA [cytosol] + 2.5e-05 Co2+ [cytosol] + 0.133508 CTP [cytosol] + 0.000709 Copper [cytosol] + 0.09158 L-Cysteine [cytosol] + 0.026166 DATP [cytosol] + 0.027017 DCTP [cytosol] + 0.027017 DGTP [cytosol] + 0.026166 DTTP [cytosol] + 0.000223 FAD [cytosol] + 0.006715 Fe2+ [cytosol] + 0.007808 Iron (Fe3+) [cytosol] + 0.26316 L-Glutamine [cytosol] + 0.26316 L-Glutamate [cytosol] + 0.612638 Glycine [cytosol] + 0.215096 GTP [cytosol] + 48.6015 H2O [cytosol] + 0.094738 L-Histidine [cytosol] + 0.290529 L-Isoleucine [cytosol] + 0.195193 Potassium [cytosol] + 0.019456 KDO(2)-lipid IV(A) [extracellular space] + 0.450531 L-Leucine [cytosol] + 0.343161 L-Lysine [cytosol] + 0.153686 L-Methionine [cytosol] + 0.008675 Magnesium [cytosol] + 0.000223 5,10-Methylenetetrahydrofolate [cytosol] + 0.000691 Manganese [cytosol] + 7e-06 Molybdate [cytosol] + 0.013894 Two disacharide linked murein units, pentapeptide crosslinked tetrapeptide (A2pm->D-ala) (middle of chain) [periplasm] + 0.001831 NAD+ [cytosol] + 0.000447 NADP+ [cytosol] + 0.013013 Ammonium [cytosol] + 0.000323 Nickel [cytosol] + 0.017868 Phosphatidylethanolamine (dihexadecanoyl, n-C16:0) [cytosol] + 0.045946 Phosphatidylethanolamine (dihexadecanoyl, n-C16:0) [periplasm] + 0.054154 Phosphatidylethanolamine (dihexadec-9enoyl, n-C16:1) [cytosol] + 0.02106 Phosphatidylethanolamine (dihexadec-9enoyl, n-C16:1) [periplasm] + 0.185265 L-Phenylalanine [cytosol] + 0.000223 Protoheme [cytosol] + 0.221055 L-Proline [cytosol] + 0.000223 Pyridoxal 5'-phosphate [cytosol] + 0.000223 Riboflavin [cytosol] + 0.215792 L-Serine [cytosol] + 0.000223 Siroheme [cytosol] + 0.004338 Sulfate [cytosol] + 0.000223 5,6,7,8-Tetrahydrofolate [cytosol] + 0.000223 Thiamine diphosphate [cytosol] + 0.253687 L-Threonine [cytosol] + 0.056843 L-Tryptophan [cytosol] + 0.137896 L-Tyrosine [cytosol] + 5.5e-05 Undecaprenyl diphosphate [cytosol] + 0.144104 UTP [cytosol] + 0.423162 L-Valine [cytosol] + 0.000341 Zinc [cytosol] → 53.95 ADP [cytosol] + 53.95 H+ [cytosol] + 53.9457 Phosphate [cytosol] + 0.773903 Diphosphate [cytosol] | several | - | - | -
ATP maintenance requirement | ATP + H2O → ADP + H+ + Phosphate | cytosol | 3.6.1.5, 3.6.3.34, 3.6.3.20, 3.6.3.53, 3.6.3.8, 3.6.3.32, 3.6.4.12, 3.6.3.48, 3.6.3.40, 3.6.3.9, 3.6.3.23, 3.6.3.22, 3.6.3.54, 3.6.3.1, 3.6.1.8, 3.6.3.29, 3.6.3.17, 3.6.3.50, 3.6.3.39, 3.6.3.19, 3.6.3.4, 3.6.3.35, 3.6.3.16, 3.6.4.4, 3.6.3.37, 3.6.4.8, 3.6.3.31, 3.6.3.6, 3.6.4.5, 3.6.3.52, 3.6.3.2, 3.6.3.14, 3.6.3.51, 3.6.3.25, 3.6.3.38, 3.6.3.33, 3.6.3.43, 3.6.4.10, 3.6.4.13, 3.6.3.3, 3.6.3.10, 3.6.3.24, 3.6.3.44, 3.6.3.15, 3.6.3.5, 3.6.1.3, 3.6.1.15, 3.6.4.2, 3.6.4.3, 3.6.3.42, 3.6.3.11, 3.6.3.28, 3.6.3.30, 3.6.4.1, 3.6.4.11, 3.6.3.47, 3.6.4.6, 3.6.3.36, 3.6.3.21, 3.6.3.12, 3.6.3.18, 3.6.3.26, 3.6.3.27, 3.6.3.7, 3.6.4.9, 3.6.4.7, 3.6.3.46, 3.6.3.41, 3.6.3.49 | - | -
Nucleoside-triphosphatase (ATP) | ATP + H2O → ADP + H+ + Phosphate | cytosol | 3.6.1.5, 3.6.3.34, 3.6.3.20, 3.6.3.53, 3.6.3.8, 3.6.3.32, 3.6.4.12, 3.6.3.48, 3.6.3.40, 3.6.3.9, 3.6.3.23, 3.6.3.22, 3.6.3.54, 3.6.3.1, 3.6.1.8, 3.6.3.29, 3.6.3.17, 3.6.3.50, 3.6.3.39, 3.6.3.19, 3.6.3.4, 3.6.3.35, 3.6.3.16, 3.6.4.4, 3.6.3.37, 3.6.4.8, 3.6.3.31, 3.6.3.6, 3.6.4.5, 3.6.3.52, 3.6.3.2, 3.6.3.14, 3.6.3.51, 3.6.3.25, 3.6.3.38, 3.6.3.33, 3.6.3.43, 3.6.4.10, 3.6.4.13, 3.6.3.3, 3.6.3.10, 3.6.3.24, 3.6.3.44, 3.6.3.15, 3.6.3.5, 3.6.1.3, 3.6.1.15, 3.6.4.2, 3.6.4.3, 3.6.3.42, 3.6.3.11, 3.6.3.28, 3.6.3.30, 3.6.4.1, 3.6.4.11, 3.6.3.47, 3.6.4.6, 3.6.3.36, 3.6.3.21, 3.6.3.12, 3.6.3.18, 3.6.3.26, 3.6.3.27, 3.6.3.7, 3.6.4.9, 3.6.4.7, 3.6.3.46, 3.6.3.41, 3.6.3.49 | rsgA | -

Subsystem: Biomass and maintenance functions